MNXR147957: isoflavone 3'-hydroxylase

Reaction: formononetin (MNXM1232) + a reduced flavin (MNXM728238) + O2 (MNXM735438) = calycosin (MNXM1815) + an oxidized flavin (MNXM729100) + H2O (WATER)
Not balanced or not checked.
EC numbers: 1.14.14.88 (isoflavone 3'-hydroxylase)

The same reaction in each source database:
- MetaCyc RXN-3762: formononetin + dioxygen + a reduced [NADPH-hemoprotein reductase] => calycosin + H2O + an oxidized [NADPH-hemoprotein reductase]
